Type: complex
Organism: Homo sapiens

Curated causal relations that act on it:
- EIF3A (Eukaryotic translation initiation factor 3 subunit A) is a component of [this complex].
  Evidence (PMID 16920360; in vitro): Consistent with its diverse functions, eIF3 is the largest and most complex initiation factor: the mammalian version, for example, contains 13 nonidentical subunits that are designated eIF3a to eIF3m 8, 9, 10, 11, 12, 13 (Table 1).
- EIF3B (Eukaryotic translation initiation factor 3 subunit B) is a component of [this complex].
  Evidence (PMID 16920360; in vitro): Consistent with its diverse functions, eIF3 is the largest and most complex initiation factor: the mammalian version, for example, contains 13 nonidentical subunits that are designated eIF3a to eIF3m 8, 9, 10, 11, 12, 13 (Table 1).
- EIF3C (Eukaryotic translation initiation factor 3 subunit C) is a component of [this complex].
  Evidence (PMID 16920360; in vitro): Consistent with its diverse functions, eIF3 is the largest and most complex initiation factor: the mammalian version, for example, contains 13 nonidentical subunits that are designated eIF3a to eIF3m 8, 9, 10, 11, 12, 13 (Table 1).
- EIF3D (Eukaryotic translation initiation factor 3 subunit D) is a component of [this complex].
  Evidence (PMID 16920360; in vitro): Consistent with its diverse functions, eIF3 is the largest and most complex initiation factor: the mammalian version, for example, contains 13 nonidentical subunits that are designated eIF3a to eIF3m 8, 9, 10, 11, 12, 13 (Table 1).
- EIF3E (Eukaryotic translation initiation factor 3 subunit E) is a component of [this complex].
  Evidence (PMID 16920360; in vitro): Consistent with its diverse functions, eIF3 is the largest and most complex initiation factor: the mammalian version, for example, contains 13 nonidentical subunits that are designated eIF3a to eIF3m 8, 9, 10, 11, 12, 13 (Table 1).
- EIF3F (Eukaryotic translation initiation factor 3 subunit F) is a component of [this complex].
  Evidence (PMID 16920360; in vitro): Consistent with its diverse functions, eIF3 is the largest and most complex initiation factor: the mammalian version, for example, contains 13 nonidentical subunits that are designated eIF3a to eIF3m 8, 9, 10, 11, 12, 13 (Table 1).
- EIF3G (Eukaryotic translation initiation factor 3 subunit G) is a component of [this complex].
  Evidence (PMID 16920360; in vitro): Consistent with its diverse functions, eIF3 is the largest and most complex initiation factor: the mammalian version, for example, contains 13 nonidentical subunits that are designated eIF3a to eIF3m 8, 9, 10, 11, 12, 13 (Table 1).
- EIF3H (Eukaryotic translation initiation factor 3 subunit H) is a component of [this complex].
  Evidence (PMID 16920360; in vitro): Consistent with its diverse functions, eIF3 is the largest and most complex initiation factor: the mammalian version, for example, contains 13 nonidentical subunits that are designated eIF3a to eIF3m 8, 9, 10, 11, 12, 13 (Table 1).
- EIF3I (Eukaryotic translation initiation factor 3 subunit I) is a component of [this complex].
  Evidence (PMID 16920360; in vitro): Consistent with its diverse functions, eIF3 is the largest and most complex initiation factor: the mammalian version, for example, contains 13 nonidentical subunits that are designated eIF3a to eIF3m 8, 9, 10, 11, 12, 13 (Table 1).
- EIF3J (Eukaryotic translation initiation factor 3 subunit J) is a component of [this complex].
  Evidence (PMID 16920360; in vitro): Consistent with its diverse functions, eIF3 is the largest and most complex initiation factor: the mammalian version, for example, contains 13 nonidentical subunits that are designated eIF3a to eIF3m 8, 9, 10, 11, 12, 13 (Table 1).
- EIF3K (Eukaryotic translation initiation factor 3 subunit K) is a component of [this complex].
  Evidence (PMID 16920360; in vitro): Consistent with its diverse functions, eIF3 is the largest and most complex initiation factor: the mammalian version, for example, contains 13 nonidentical subunits that are designated eIF3a to eIF3m 8, 9, 10, 11, 12, 13 (Table 1).
- EIF3L (Eukaryotic translation initiation factor 3 subunit L) is a component of [this complex].
  Evidence (PMID 16920360; in vitro): Consistent with its diverse functions, eIF3 is the largest and most complex initiation factor: the mammalian version, for example, contains 13 nonidentical subunits that are designated eIF3a to eIF3m 8, 9, 10, 11, 12, 13 (Table 1).
- EIF3M (Eukaryotic translation initiation factor 3 subunit M) is a component of [this complex].
  Evidence (PMID 16920360; in vitro): Consistent with its diverse functions, eIF3 is the largest and most complex initiation factor: the mammalian version, for example, contains 13 nonidentical subunits that are designated eIF3a to eIF3m 8, 9, 10, 11, 12, 13 (Table 1).

Regulated entity: EIF3_complex
Identifier: SIGNOR-C401
Members: EIF3F, EIF3D, EIF3H, EIF3G, EIF3J, EIF3B, EIF3E, EIF3I, EIF3A, EIF3M, EIF3C, EIF3K, EIF3L